Reaction: Tetracenomycin B3 <-> Tetracenomycin B2 (SABIO-RK)
Pathways: Biosynthesis of secondary metabolites; Biosynthesis of type II polyketide products; Metabolic pathways
KEGG Reaction: R06713